Causal activity model. Organism: Homo sapiens.

1. ubiquitin protein ligase activity, enabled by TRIM65 [direct assay: PMID 31310649]
   occurs in: cytoplasm (part of macrophage) [PMID 34512673]
   part of: protein K48-linked ubiquitination (part of negative regulation of NLRP3 inflammasome complex assembly) [PMID 34512673]
   directly negatively regulates (-) step 2 (NLRP3 molecular sensor activity) [direct assay: PMID 31310649]

2. molecular sensor activity, enabled by NLRP3 [direct assay: PMID 16407889]
   input: NEK7 [PMID 1189953]
   occurs in: cytoplasm [PMID 34512673]
   part of: NLRP3 inflammasome complex assembly [PMID 17483456]
   directly positively regulates (+) step 3 (NEK7 molecular function activator activity) [direct assay: PMID 1189953]

3. molecular function activator activity, enabled by NEK7 [direct assay: PMID 19941817]
   input: NLRP3 [PMID 31189953]
   occurs in: cytoplasm [GO_REF:0000024]
   part of: positive regulation of NLRP3 inflammasome complex assembly [PMID 31189953]

Gene products: NEK7, NLRP3, TRIM65

Model: NLRP3 ubiquitination by TRIM65 leading to inhibition of inflammasome formation (Human)